A drug

Properties:
  Type: Monoclonal antibody

Efficacy:
  Diagnostic

Targets:
  CTAA 16.88 (complex of cytokeratin polypeptides)

The drug described above: Votumumab (USAN)
KEGG drug D06321
Also called: HumaSPECT (TN)

Cross-references:
  CAS: 148189-70-2
  PubChem: 47207978
